# cellobionic acid phosphorylase
KEGG ortholog K18786
EC: 2.4.1.321

Reactions catalysed
* Cellobionate + Orthophosphate <=> D-Glucose 1-phosphate + D-Gluconic acid (R10832)

Functional classification
* KEGG Orthology (KO) > Not Included in Pathway or Brite > Unclassified: metabolism > Enzymes with EC numbers
* Enzymes > 2. Transferases > 2.4  Glycosyltransferases > 2.4.1  Hexosyltransferases > 2.4.1.321  cellobionic acid phosphorylase

Cross-references
* COG: COG3459
* CAZy: GH94

References
* Nihira T et al. Discovery of cellobionic acid phosphorylase in cellulolytic bacteria and fungi. FEBS Lett 587:3556-61 (2013) doi:10.1016/j.febslet.2013.09.014
